One subsystem of OptFlux repository model iAK692, a genome-scale metabolic model of an organism that the file does not name: 1 reaction.

1. SP0691
   2 UDP-D-glucose + 2.7 UDP-galactose + 0.7 GDP-L-fucose + 0.3 dTDP-alpha-L-rhamnose + 1.3 UDP-xylose + 2 UDP-D-glucuronate + 2 UDP-galacturonate + SO4 + 3 ATP -> exopolysaccharide + H2O + 10 UDP + 0.7 GDP + 0.3 dTDP + 3 ADP  (cytosol)

Subsystem: EPS biosynthesis